Simplified schematic of the cholesterol biosynthesis pathway and MARCH6 targets
The cholesterol synthesis enzyme lanosterol 14α-demethylase is post-translationally regulated by the E3 ubiquitin ligase MARCH6. Nicola A. Scott, et al. Biochem J. 2020 Jan 31;477(2):541-555. PMC6993871, F6

The cholesterol biosynthesis pathway contains over 20 enzymes and multiple branch points have been suggested between the Bloch and Kandutsch–Russell pathway. MARCH6 targets are indicated in purple, and enzymes that are not MARCH6 targets in grey, with discoveries from this paper outlined in red.

Candidate Homo sapiens genes, from OCR of the figure and alias matching: HMGCR, LSS, DHCR24, EBP, DHCR7
Candidate Mus musculus genes, from OCR of the figure and alias matching: Hmgcr, Lss, Dhcr24, Ebp, Dhcr7
